CAJ1 (SGD:S000000850)
GO-CAM causal activity model. Organism: Saccharomyces cerevisiae S288C.

Annotated activities:
- CAJ1 acts in protein folding [sequence similarity: PMID 8045411]
- CAJ1 has phosphatidylinositol phosphate binding [direct assay: PMID 39289920]
Other statements:
- CAJ1 (located in cytosol) [direct assay: PMID 32777224]
- CAJ1 (located in nucleus) [high throughput direct assay: PMID 14562095]
- CAJ1 (located in plasma membrane) [direct assay: PMID 32777224]